MNXR121112: anthocyanidin reductase [(2S)-flavan-3-ol-forming]

Reaction: H(+) + an anthocyanidin with a 3-hydroxy group + 2 NADPH = 2 NADP(+) + a (2S,3R)-flavan-3-ol
Mass and charge balanced.
Compounds:
- H(+) (MNXM1; mnx:PROTON), H, charge 1, SMILES [H+]
- an anthocyanidin with a 3-hydroxy group (MNXM730263; metacycM:3-OH-Anthocyanidins), C15H2O2*9, charge 1, SMILES [*]C1=C([*])C([*])=C(C2=[O+]C3=C([*])C([*])=C([*])C([*])=C3C=C2O)C([*])=C1[*]
- NADPH (MNXM738702; chebi:57783), C21H26N7O17P3, charge -4, SMILES NC(=O)C1=CN([C@@H]2O[C@H](COP(=O)([O-])OP(=O)([O-])OC[C@H]3O[C@@H](N4C=NC5=C4N=CN=C5N)[C@H](OP(=O)([O-])[O-])[C@@H]3O)[C@@H](O)[C@H]2O)C=CC1
- NADP(+) (MNXM5; chebi:58349), C21H25N7O17P3, charge -3, SMILES NC(=O)C1=CC=C[N+]([C@@H]2O[C@H](COP(=O)([O-])OP(=O)([O-])OC[C@H]3O[C@@H](N4C=NC5=C4N=CN=C5N)[C@H](OP(=O)([O-])[O-])[C@@H]3O)[C@@H](O)[C@H]2O)=C1
- a (2S,3R)-flavan-3-ol (MNXM730500; metacycM:2S-3R-Flavan-3-ols), C15H5O2*9, charge 0, SMILES [*]C1=C([*])C([*])=C([C@@H]2OC3=C(C[C@H]2O)C([*])=C([*])C([*])=C3[*])C([*])=C1[*]
EC numbers: 1.3.1.112 (anthocyanidin reductase [(2S)-flavan-3-ol-forming])

The same reaction in each source database:
- MetaCyc RXN-17716: a (2S,3R)-flavan-3-ol + 2 NADP+ <= an anthocyanidin with a 3-hydroxy group + 2 NADPH + H+
